Pathway figure: Messenger ion: magnesium ion coordinates bone marrow mesenchymal stem cells-mediated osteogenesis, migration, and angiogenesis via the PI3K-AKT-mTOR pathway
Paper: The messenger ion: magnesium ion coordinates bone marrow mesenchymal stem cells-mediated osteogenesis, migration, and angiogenesis via the PI3K-AKT-mTOR pathway. Liangkun Huang, et al. Stem Cell Res Ther. 2026;17(NA). PMC13224641, F4
Candidate Homo sapiens genes, from OCR of the figure and alias matching: MTOR, EIF4E, TSC1, RHEB, TSC2, EIF4B, GRB2, BRCA1, IRS1, RAC1, BCR, SYK, CD19, PDK1, CDC37, RBL2, PTEN, BAD, MDM2

Caption: A comprehensive map of the PI3K-AKT signaling pathway
